Organism: Homo sapiens
Source: PhosphoSitePlus regulatory sites

Modified sites with a known effect (2):
- S35 phosphorylation: LAGQKRAsSQALGTI | process: cell cycle regulation; cytoskeletal reorganization | note: K-fiber formation and dynamics | PMID 27192185
- S36 phosphorylation: AGQKRASsQALGTIP | process: cell cycle regulation; cytoskeletal reorganization | note: K-fiber formation and dynamics | PMID 27192185

Protein: MCRS1 (microspherule protein 1)
Protein type: Nuclear receptor co-regulator; Nucleolus; RNA-binding
UniProt: Q96EZ8
